# HEAT repeat-containing protein 6
KEGG ortholog K24815
Symbol: HEATR6

Functional classification
- KEGG Orthology (KO) > Brite Hierarchies > Protein families: signaling and cellular processes > Domain-containing proteins not elsewhere classified
- Domain-containing proteins not elsewhere classified > Other domain-containing proteins > HEAT repeat domain-containing proteins

Genes in model organisms
- Homo sapiens (human): HEATR6
- Mus musculus (house mouse): Heatr6
- Drosophila melanogaster (fruit fly): CG16989
- Arabidopsis thaliana (thale cress): AT4G38120
- Rattus norvegicus (rat): Heatr6
- Danio rerio (zebrafish): heatr6
- Oryza sativa japonica (Japanese rice): 4344676

References
- Saad Y et al. Fine-mapping and comprehensive transcript analysis reveals nonsynonymous variants within a novel 1.17 Mb blood pressure QTL region on rat chromosome 10. Genomics 89:343-53 (2007) PMID:17218081
